Reaction catalysed:
- holo-[citrate lyase ACP] + acetate + ATP = acetyl-[citrate lyase ACP] + AMP + diphosphate
Rhea reactions: holo-[citrate lyase ACP] + acetate + ATP = acetyl-[citrate lyase ACP] + AMP + diphosphate (RHEA:23788)

Swiss-Prot proteins (4 in 4 organisms):
- Escherichia coli (strain K12): citC (P77390)
- Haemophilus influenzae (strain ATCC 51907 / DSM 11121 / KW20 / Rd): citC (P44462)
- Klebsiella pneumoniae: citC (P45410)
- Leuconostoc mesenteroides subsp. cremoris: citC (O53076)

This is EC 6.2.1.22, [citrate (pro-3S)-lyase] ligase.
Other names: citrate lyase ligase; citrate lyase synthetase
Class: Ligases (EC 6.-.-.-) > Forming carbon-sulfur bonds (EC 6.2.-.-) > Acid--thiol ligases (EC 6.2.1.-)
Comments:
- Both this enzyme and EC 2.3.1.49 acetylate and activate EC 4.1.3.6.
